1-alkyl-2-acetyl-sn-glycero-3-phosphate phosphohydrolase
KEGG reaction R03454

Equation:
2-Acetyl-1-alkyl-sn-glycero-3-phosphate + H2O <=> 1-Alkyl-2-acetyl-sn-glycerol + Orthophosphate

Compounds:
- H2O (C00001, H2O)
- Orthophosphate (C00009, H3PO4)
- 2-Acetyl-1-alkyl-sn-glycero-3-phosphate (C01264, C5H10O7PR)
- 1-Alkyl-2-acetyl-sn-glycerol (C03820, C5H9O4R)

Substrate-product pairs:
- 2-Acetyl-1-alkyl-sn-glycero-3-phosphate / 1-Alkyl-2-acetyl-sn-glycerol (RC00017)

Pathways:
- Ether lipid metabolism (map00565)
- Metabolic pathways (map01100)

Enzymes:
- alkylacetylglycerophosphatase (EC 3.1.3.59)

Cross-references:
- RHEA: 18224
